carnitine O-palmitoyltransferase
EC 2.3.1.21
Class: Transferases > Acyltransferases > Transferring groups other than aminoacyl groups
Systematic name: palmitoyl-CoA:L-carnitine O-palmitoyltransferase
Also called: CPT (ambiguous); CPTo; outer malonyl-CoA inhibitable carnitine palmitoyltransferase; CPTi; CPT I (outer membrane carnitine palmitoyl transferase); carnitine palmitoyltransferase I; carnitine palmitoyltransferase II; CPT-A; CPT-B; acylcarnitine transferase; carnitine palmitoyltransferase; carnitine palmitoyltransferase-A; L-carnitine palmitoyltransferase; palmitoylcarnitine transferase

[Reaction]
  palmitoyl-CoA + L-carnitine = CoA + L-palmitoylcarnitine

[Reactions in KEGG]
  Palmitoyl-CoA + L-Carnitine <=> CoA + L-Palmitoylcarnitine (R01923)

[Substrates]
  palmitoyl-CoA; L-carnitine

[Products]
  CoA; L-palmitoylcarnitine

[Pathways]
  Fatty acid degradation (map00071)

[Comment]
  Broad specificity to acyl group, over the range C8 to C18; optimal activity with palmitoyl-CoA. cf. EC 2.3.1.7 carnitine O-acetyltransferase and EC 2.3.1.137 carnitine O-octanoyltransferase.

[Orthologs]
  carnitine O-palmitoyltransferase 1, liver isoform (CPT1A, K08765): human CPT1C, CPT1A, CPT1B
  carnitine O-palmitoyltransferase 2 (CPT2, K08766): human CPT2
  carnitine O-palmitoyltransferase 1, muscle isoform (CPT1B, K19523): human CPT1B
  carnitine O-palmitoyltransferase 1, brain isoform (CPT1C, K19524): human CPT1C

[History]
  EC 2.3.1.21 created 1972

[References]
  Derrick JP et al. Purification and properties of an easily solubilized L-carnitine palmitoyltransferase from beef-liver mitochondria. Biochem Soc Trans 14:698 (1986)
  Healy MJ et al. Enzymes of carnitine acylation. Is overt carnitine palmitoyltransferase of liver peroxisomal carnitine octanoyltransferase? Biochem J 249:231-7 (1988) PMID:3342008
  Miyazawa S et al. Purification and properties of carnitine octanoyltransferase and carnitine palmitoyltransferase from rat liver. J Biochem (Tokyo) 94:529-42 (1983) PMID:6630173
